coniferin metabolism

Organisms with evidence: Pinus contorta, Arabidopsis thaliana, Nicotiana tabacum
Source: MetaCyc

Reaction steps:
1. H2O + coniferin => coniferyl alcohol + D-glucopyranose (EC 3.2.1.126; CONIFERIN-BETA-GLUCOSIDASE-RXN)
   enzyme: coniferin β-glucosidase, gene not recorded
   enzyme: coniferin β-glucosidase, gene not recorded; inhibited by D-glucono-1,5-lactone
   enzyme: coniferin beta-glucosidase [Pinus contorta], encoded by AF072736
   follows step 2
2. UDP-α-D-glucose + coniferyl alcohol => H+ + coniferin + UDP (EC 2.4.1.111; 2.4.1.111-RXN)
   enzyme: UDPG:coniferyl alcohol glucosyltransferase, gene not recorded; inhibited by p-chloromercuribenzoate
   enzyme: UDPG:coniferyl alcohol glucosyltransferase [Arabidopsis thaliana], encoded by UGT72E3 (At5g26310), UGT72E2 (At5g66690)
   enzyme: UDPG:coniferyl alcohol glucosyltransferase, gene not recorded
   enzyme: UDPG:coniferyl alcohol glucosyltransferase, gene not recorded; inhibited by coniferin (noncompetitive), UDP (noncompetitive)
   enzyme: coniferyl alcohol glucosyltransferase [Nicotiana tabacum], encoded by TOGT1 (Q9AT54)

Genes (4): AF072736, UGT72E3, UGT72E2, TOGT1

Identifier: PWY-116
Pathway class: Lignin Biosynthesis; Phenylpropanoid Derivative Degradation
Expected taxonomic range: Bacteria; Spermatophyta
